MNXR121385: reaction in the MetaNetX namespace

Reaction: N-acetyl-D-glucosaminyl-N-acetyl-tunicaminyl-uracil (MNXM1100565) + UDP (MNXM1102128) + H(+) (MNXM1) = N-acetyl-tunicaminyl-uracil (MNXM1100878) + UDP-N-acetyl-alpha-D-glucosamine (MNXM1104529)
Mass and charge balanced.
EC numbers: 2.4.1.M16

The same reaction in each source database:
- MetaCyc RXN-18072: UDP-N-acetyl-alpha-D-glucosamine + N-acetyl-tunicaminyl-uracil => N-acetyl-D-glucosaminyl-N-acetyl-tunicaminyl-uracil + UDP + H+
- ModelSEED rxn46032: UDP-N-acetylglucosamine + N-acetyl-tunicaminyl-uracil = UDP + GlcNAc-N-acetyl-tunicaminyl-uracil
